Reaction: 2 Malonyl-CoA + Octanoyl-CoA <-> 3 Coenzyme A + 2 CO2 + Octanoyl triketide pyrone (SABIO-RK)

Cannabis sativa: 3,5,7-trioxododecanoyl-CoA synthase (EC 2.3.1.206), OLS (B1Q2B6). Source: Characterization of olivetol synthase, a polyketide synthase putatively involved in cannabinoid biosynthetic pathway (PMID 19454282).
  Malonyl-CoA + Octanoyl-CoA => CO2 + Coenzyme A + Octanoyl triketide pyrone; tissue leaf; rate law Michaelis-Menten; recombinant; pH 5.5, 30 °C; kcat/Km(Octanoyl-CoA) 107 M^-1 s^-1, kcat 0.00875 s^-1, concentration(Malonyl-CoA) 0.0002 M, Km(Octanoyl-CoA) 8.17e-05 M